A compound

Properties:
* Formula: C5H8O5
* Exact mass: 148.0372
* Mol weight: 148.11

Reactions:
* Mesaconate + H2O <=> this compound (R03694)

Pathways:
* C5-Branched dibasic acid metabolism (map00660)

The compound described above: L-threo-3-Methylmalate
KEGG compound C06029

Cross-references:
* PubChem: 8301
* NIKKAJI: J1.436.825F
